Pathway figure: The epoxide model proposed by Rohdich et al
Paper: Methylerythritol cyclodiphosphate (MEcPP) in deoxyxylulose phosphate pathway: synthesis from an epoxide and mechanismsw. Youli Xiao, et al. Chem Commun (Camb). ;46(38):7220-7222. PMC3170881, S1
Text mining of the figure suggests these Homo sapiens genes: RAB27A, RAMAC, CCDC26, EBP, GLB1, SH3D19, FECH, EPX, MPP3, MBP, MBL2, PRG2, MPZ, MPHOSPH6

Caption: The epoxide model proposed by Rohdich et al. for IspG-catalyzed reductive deoxygenation of MEcPP to HMBPP.
